A compound

## Properties
  Formula: C15H16O6
  Exact mass: 292.0947
  Mol weight: 292.28

## Pathways
  GABA-A receptor agonists/antagonists (map07230)

## Classification
  Lipids > PR  Prenol lipids > PR01 Isoprenoids > PR0103 C15 isoprenoids (sesquiterpenes) > PR010354 Picrotoxane sesquiterpenoids
  Phytochemical compounds > Terpenoids > Sesquiterpenoids (C15) > Others
  Natural toxins > Phytotoxins > Terpenoids > Sesquiterpenoids

This compound is Picrotoxinin.
KEGG compound C09529

## Cross-references
  CAS: 17617-45-7
  PubChem: 11720
  ChEBI: 8206
  LIPIDMAPS: LMPR0103540001
  KNApSAcK: C00003350
  PDB-CCD: RI5[PDBj]
  J-GLOBAL: J10.347K
